Heparin Action Pathway
Source: PathBank, through Pathway Commons. Organism: Homo sapiens.
The pairs below are inferred automatically from reactions and complexes. Any citations are for those, not for the pair itself.

Network:
Each of F13A1, F13B changes the state of FGA, FGB, FGG.
vitamin K epoxide is consumed under control of GGCX; VKORC1 [PMID 23928358, 29581108].
vitamin K epoxide is used to produce phylloquinone.
Each of GGCX, VKORC1 controls production of phylloquinone.
Found in complexes with one another: FGA, FGB, FGG [PMID 19296670].
Found in complexes with one another: F13A1, F13B [PMID 12524220, 14681455, 27363989].
Found in complexes with one another: F3, F7 [PMID 7662667, 12787023].
Found in complexes with one another: F8, F9.

Genes (11): F13A1, F13B, F3, F7, F8, F9, FGA, FGB, FGG, GGCX, VKORC1
Small molecules (2): phylloquinone; vitamin K epoxide